Pathway: LPS lipid A biosynthesis
Organism: Wolbachia pipientis wMel

Class: Bacterial outer membrane biogenesis

Member: Bifunctional protein GlmU, gene glmU (WD_0133), UniProt Q73IM4, EC 2.7.7.23, 2.3.1.157
  alpha-D-glucosamine 1-phosphate + acetyl-CoA = N-acetyl-alpha-D-glucosamine 1-phosphate + CoA + H(+) [RHEA:13725]
  N-acetyl-alpha-D-glucosamine 1-phosphate + UTP + H(+) = UDP-N-acetyl-alpha-D-glucosamine + diphosphate [RHEA:13509]
  Cofactors: Mg(2+)
  Location: Cytoplasm
  Evidence for the pathway: by sequence model
